Mxi1 (MGI:MGI:97245)
Organism: Mus musculus
Type: Gene Ontology causal activity model

Annotated activities:
- Mxi1 acts causally upstream of or within negative regulation of transcription by RNA polymerase II [PMID 15467743]
- Mxi1 acts causally upstream of or within blastocyst formation [PMID 27869233]
Other statements:
- Mxi1 (located in nucleus) [PMID 15467743]